Candidate Homo sapiens genes, from OCR of the figure and alias matching: BRCA1, BRCA2, ACP5, CD40LG, TRAF2, TRRAP, TDRD7, SCYL1, PARP1, COL11A2, PARP2, PARP3, PARP4, PARP6, PARP8, PARP9, PARP10, PARP11, PARP12, PARP14, PARP15, PARP16, TNKS, TNKS2, TIPARP, SSB

Caption: PARP-associated synthetic lethality. PARPi activity is based on the concept of synthetic lethality. BRCA mutant cells are deficient in the HR pathway when a PARPi is associated. In addition, SSB repair is inhibited and apoptosis is induced.
Paper: Differences in PARP Inhibitors for the Treatment of Ovarian Cancer: Mechanisms of Action, Pharmacology, Safety, and Efficacy. Giorgio Valabrega, et al. Int J Mol Sci. 2021 Apr;22(8):4203. PMC8073512, F1
Pathway figure: Differences in PARP Inhibitors for the Treatment of Ovarian Cancer: Mechanisms of Action, Pharmacology, Safety, and Efficacy
